Organism: Homo sapiens
Location: Cytoplasmic
General function: Involved in nucleotide binding
Specific function: May play a role in regulation of differentiation. In vitro, binds RNA, preferentially to both poly(G) and poly(U). Overexpressed, blocks differentiation of K562 leukemia cells following treatment with phorbol esters or sodium butyrate without affecting proliferation
Domains: RRM_1 (PF00076)

Associated metabolites:
Sodium

Gene Ontology:
Component: organelle; membrane-bounded organelle; intracellular membrane-bounded organelle; nucleus
Function: nucleotide binding; rna binding; nucleic acid binding; binding
Process: mrna processing; rna processing; rna metabolic process; cellular macromolecule metabolic process; macromolecule metabolic process; metabolic process

References:
PMID 15489334, PMID 19608861, PMID 15164053, PMID 17974005, PMID 10207106

Protein: Regulator of differentiation 1 (gene ROD1, UniProt O95758, HMDBP09067, locus 9q32); also called Rod1